EC 3.2.1.62: glycosylceramidase

Other names: cerebrosidase; glycosyl ceramide glycosylhydrolase; glycosyl-N-acylsphingosine glycohydrolase; lactase-phlorizin hydrolase; phloretin-glucosidase; phloridzin beta-glucosidase; phloridzin glucosidase; phlorizin hydrolase
Class: Hydrolases (EC 3.-.-.-) > Glycosylases (EC 3.2.-.-) > Glycosidases, i.e. enzymes hydrolyzing O- and S-glycosyl compounds (EC 3.2.1.-)
Reaction catalysed:
- a beta-D-glucosyl-N-acylsphingosine + H2O = a ceramide + beta-D-glucose
- a beta-D-galactosyl-N-acylsphingosine + H2O = a ceramide + beta-D-galactose
- a flavonol 3-O-beta-D-glucoside + H2O = a flavonol + D-glucose
Rhea reactions: a flavonol 3-O-beta-D-glucoside + H2O = a flavonol + D-glucose (RHEA:81339)
Comments:
- The enzyme, found in the intestinal mucosa, hydrolyzes beta-D-glucosyl and beta-D-galactosyl residues from a very broad range of substrates using a retaining mechanism.
- Characterized substrates include glucosyl- and galactosyl-ceramides, O(3)-, O(4') and O(7)-glucosylated flavonoids, and the 2'-O-glucosylated dihydrochalcone phlorizin.
- The enzyme includes two glycosyl hydrolase domains, both belonging to the GH1 family.
- While one domain is responsible for the activity described here, the other catalyzes the reaction of EC 3.2.1.108. cf. EC 3.2.1.45 and EC 3.2.1.46.

Swiss-Prot proteins (4 in 4 organisms):
- Homo sapiens (Human): LCT (P09848)
- Oryctolagus cuniculus (Rabbit): LCT (P09849)
- Ovis aries (Sheep): LCT (W5PLZ6)
- Rattus norvegicus (Rat): Lct (Q02401)
